Regulated operon: yycD
Organism: Bacillus subtilis 168
Source: DBTBS 4.1

Genes
Genes Synonyms Direction Genome position Function COG ID
yycD
+ 4159005..4159205

 

Operon evidence: upstream and downstream gene are on the opposite strand
Reference:

Promoters

Binding factor Regulation Location Absolute position Binding seq.(cis-element) Experimental evidence
SigB Promoter ND 4158944..4158985 GATCGTTTCGGACAGTAACAAGGCGGGAAAAATGCAATAAAA Petersohn A, et al. (1999): HB

Terminator

Terminator sequence Absolute position Position from stop codon Free energy [kcal/mol] Downstream of
GAAAGCCTTCGCTGCAGCGAGGGTTTTTTAGCGGTTAT
     >>>>>>>    <<<<<<<
4159216..4159233
11..28
-12.1
yycD
